PerR regulon
Bacteroides plebeius DSM 17135, RegPrecise 3

Biological process: Peroxide stress response; Oxidative stress response
Effector: Hydrogen peroxide
Regulator family: FUR
Regulator locus tag: BACPLE_02660
Regulog: PerR - Bacteroidaceae
Regulator type: Transcription factor
Regulation mode: repressor
Size: 8 genes in 5 operons
Method: comparative genomics reconstruction; positions are relative to the first gene's start codon

Regulated operons:
Operon BT1211
  Site: TACTTTGTAATCATTATAAAAAT at -28 (score 5.5)
  BT1211 (BACPLE_02813): hypothetical protein
Operon PF00576
  Site: ATATTTGTAATTGTTACAATCTT at -50 (score 6.1)
  PF00576 (BACPLE_03494): Transthyretin family protein
Operon PF05140-ccsA-ccp
  Site: AGATTTGTTATCTTTACAATTTT at -79 (score 5.9)
  PF05140 (BACPLE_02893): ResB protein required for cytochrome c biosynthesis
  ccsA (BACPLE_02892): Cytochrome c biogenesis protein CcsA
  ccp (BACPLE_02891): Cytochrome c551 peroxidase (EC 1.11.1.5)
Operon rbr2
  Site: AAAATTGTAATGATTTCAAATTT at -94 (score 6.7)
  rbr2 (BACPLE_00297): Rubrerythrin
Operon perR-rbr
  Site: AGAATTGTAACAATTACATAATT at -33 (score 5.9)
  perR (BACPLE_02660): Peroxide stress regulator PerR, Fur family
  rbr (BACPLE_02659): Rubrerythrin
